One subsystem of iEcolC_1368, a genome-scale metabolic model of Escherichia coli ATCC 8739: 7 reactions.

Boundary reactions, cytosol, leaves the system: P-Cresol; 5'-deoxyribose; Aminoacetaldehyde; S-Adenosyl-4-methylthio-2-oxobutanoate; (2R,4S)-2-methyl-2,3,3,4-tetrahydroxytetrahydrofuran; Oxamate.

Boundary reactions, periplasm, leaves the system: 2 3 2'3' Tetrakis beta hydroxymyristoyl D glucosaminyl 1 6 beta D glucosamine 1 4' bisphosphate.

Subsystem: Intracellular demand